Reaction: norsalsolinol (MNXM64956) [side 1] = norsalsolinol (MNXM64956) [side 2]
Mass and charge balanced. Transport between compartments.

The same reaction in each source database:
- BiGG: 6,7-dihydroxy-1,2,3,4-tetrahydroisoquinoline [extracellular] = 6,7-dihydroxy-1,2,3,4-tetrahydroisoquinoline [cytosol]
- BiGG: 6,7-dihydroxy-1,2,3,4-tetrahydroisoquinoline [model boundary] = 6,7-dihydroxy-1,2,3,4-tetrahydroisoquinoline [extracellular]
- VMH: 6,7-dihydroxy-1,2,3,4-tetrahydroisoquinoline [cytosol] => 6,7-dihydroxy-1,2,3,4-tetrahydroisoquinoline [extracellular]

Names: Transport of 6, 7-Dihydroxy-1, 2, 3, 4-Tetrahydroisoquinoline; Exchange of 6, 7-Dihydroxy-1, 2, 3, 4-Tetrahydroisoquinoline

Source identifiers: BiGG CE2172t, BiGG EX_CE2172_e, VMH CE2172t
MetaNetX MNXR155151
